RAS guanyl-releasing protein 1 (gene RASGRP1, UniProt Q9Z1S3, HMDBP12140); also called Calcium and DAG-regulated guanine nucleotide exchange factor II, Ras guanyl-releasing protein, CalDAG-GEFII

Organism: Mus musculus
Specific function: Functions as a calcium- and diacylglycerol (DAG)-regulated nucleotide exchange factor specifically activating Ras through the exchange of bound GDP for GTP. Activates the Erk/MAP kinase cascade. Regulates T-cell/B-cell development, homeostasis and differentiation by coupling T-lymphocyte/B-lymphocyte antigen receptors to Ras. Regulates NK cell cytotoxicity and ITAM-dependent cytokine production by activation of Ras-mediated ERK and JNK pathways (By similarity). Functions in mast cell degranulation and cytokine secretion, regulating FcERI-evoked allergic responses (PubMed:17190838). May also function in differentiation of other cell types. Proto-oncogene, which promotes T-cell lymphomagenesis when its expression is deregulated (PubMed:15829980, PubMed:17210708).
Domains: C1_1 (PF00130), RasGEF (PF00617), RasGEF_N (PF00618), EF_hand_3 (PF13202)

Associated metabolites
Diacylglycerol

Pathways
MAPK signaling pathway (map04010); PD-L1 expression and PD-1 checkpoint pathway in cancer (map05235); Platelet activation (map04611); Ras signaling pathway (map04014); T cell receptor signaling pathway (map04660)

Gene Ontology
Biological process: B cell activation; positive regulation of JNK cascade; regulation of phosphatidylinositol 3-kinase cascade; positive regulation of protein phosphorylation; small GTPase mediated signal transduction; positive regulation of Ras protein signal transduction; positive regulation of MAP kinase activity; T cell proliferation; regulation of ERK1 and ERK2 cascade; B cell proliferation; activation of GTPase activity; positive regulation of ERK1 and ERK2 cascade; inflammatory response to antigenic stimulus; mast cell degranulation; natural killer cell activation; positive regulation of granulocyte macrophage colony-stimulating factor production; positive regulation of GTPase activity; positive regulation of interferon-gamma production; positive regulation of natural killer cell activation; positive regulation of natural killer cell differentiation; positive regulation of natural killer cell mediated cytotoxicity; positive regulation of tumor necrosis factor production; secretory granule localization; vesicle transport along microtubule; positive regulation of T cell differentiation in thymus; cell differentiation; T cell activation
Cellular component: endoplasmic reticulum membrane; plasma membrane; cytosol; Golgi membrane; Golgi apparatus
Molecular function: identical protein binding; calcium ion binding; guanyl-nucleotide exchange factor activity; zinc ion binding; phosphatidylcholine binding; diacylglycerol binding

References
PMID 15489334, PMID 16141072, PMID 10087292, PMID 12845332, PMID 19468303, PMID 9819387, PMID 11017103, PMID 12433368, PMID 12932358, PMID 22808526, PMID 14532295, PMID 12538669